EC 1.14.13.141: cholest-4-en-3-one 26-monooxygenase [(25S)-3-oxocholest-4-en-26-oate forming] (BRENDA)
Synonyms: cholest-4-en-3-one 26-monooxygenase, CYP125, CYP125A1, cytochrome P450 125, Rv3545c, steroid C26-monooxygenase